# PyrR regulon

Organism: Bacillus licheniformis DSM 13
Source: RegPrecise 3
Regulator type: RNA regulatory element
Size: 10 genes in 3 operons
Method: comparative genomics reconstruction; positions are relative to the first gene's start codon

Regulated operons:
Operon pyrB-pyrC-carA-carB-pyrK-pyrD-pyrF-pyrE
  Element: AAACCTTTTAAATGA... at -143 (score 71.7)
  pyrB (BLi01769): Aspartate carbamoyltransferase (EC 2.1.3.2)
  pyrC (BLi01770): Dihydroorotase (EC 3.5.2.3)
  carA (BLi01771): Carbamoyl-phosphate synthase small chain (EC 6.3.5.5)
  carB (BLi01772): Carbamoyl-phosphate synthase large chain (EC 6.3.5.5)
  pyrK (BLi01773): Dihydroorotate dehydrogenase electron transfer subunit (EC 1.3.3.1)
  pyrD (BLi01774): Dihydroorotate dehydrogenase, catalytic subunit (EC 1.3.3.1)
  pyrF (BLi01775): Orotidine 5'-phosphate decarboxylase (EC 4.1.1.23)
  pyrE (BLi01776): Orotate phosphoribosyltransferase (EC 2.4.2.10)
Operon pyrP
  Element: TCCTTTTTTAAATGC... at -187 (score 63)
  pyrP (BLi01768): Uracil permease
Operon pyrR
  Element: GATTCTTTAACACAG... at -136 (score 63.4)
  pyrR (BLi01767): Uracil phosphoribosyltransferase (EC 2.4.2.9) / Pyrimidine operon regulatory protein PyrR

Biological process: Pyrimidine metabolism
Effector: PyrR
Regulator family: RF00515
Regulog: PyrR - Bacillales
